Pnpla6 (MGI:MGI:1354723)
Organism: Mus musculus
Type: Gene Ontology causal activity model

Annotated activities:
- Pnpla6 has carboxylic ester hydrolase activity [sequence similarity: PMID 10640712]
- Pnpla6 acts causally upstream of or within angiogenesis [mutant phenotype: PMID 14749382]
- Pnpla6 acts causally upstream of or within animal organ morphogenesis [mutant phenotype: PMID 14749382]
Other statements:
- Pnpla6 (located in membrane) [sequence similarity: PMID 10640712]